Galectin Family Members: Emerging Novel Targets for Lymphoma Therapy?
Galectin Family Members: Emerging Novel Targets for Lymphoma Therapy?. Yuanwei Shi, et al. Front Oncol. 2022;12:889034. PMC9168125, F2

Possible mechanism of galectin-3 in lymphoma. Insulin-like growth factor I receptor (IGFIR) triggers the involvement of at least two signaling pathways, namely the MAPK/ERK and JNK pathways, leads to paraptosis. Both pharmacological inhibition of MAPK and downregulation of MEK-2 by RNAi, as well as downregulation of JNK1 by antisense oligo transfection, inhibites paraptosis. Among them, caspase-9 is a direct target of MAPK, and the phosphorylation of ERK-2 to Thr125 inhibits the pro-apoptotic activity of caspase-9. Galectin-3 inhibits IGFIR in combination with Alix/AIP1, thereby modulating paraptosis. The combination of galectin-3 and CD95 stimulates the activation of caspase-8 and interferes with the apoptotic signaling pathway from caspase-8 to mitochondria, and it can also combine with Bcl-2 to stimulate Bax and interfere with the apoptosis signaling pathway of mitochondrial Apaf-1. Galectin-3 can also inhibit apoptosis through PI3K/AKT/NF-κB signaling pathway. The combination of galectin-3 with NK cells may have the effect of suppressing immune attack, and the combination with fibronectin and laminin can promote tumorigenesis in lymphoma.
